Organism: Homo sapiens
Source: DisGeNet, disease

Members (6):
MN1, NF2, PDGFB, PTEN, SMARCE1, SUFU

Category: Familial meningioma